(-)-secoisolariciresinol:NADP+ oxidoreductase
KEGG reaction R10226

Equation:
Secoisolariciresinol + NADP+ <=> Lariciresinol + NADPH + H+

Compounds:
NADPH (C00005, C21H30N7O17P3)
NADP+ (C00006, C21H29N7O17P3)
H+ (C00080, H)
Lariciresinol (C10646, C20H24O6)
Secoisolariciresinol (C18167, C20H26O6)

Substrate-product pairs:
NADPH / NADP+ (RC00001)
Lariciresinol / Secoisolariciresinol (RC03088)

Pathways:
Biosynthesis of various plant secondary metabolites (map00999)
Metabolic pathways (map01100)
Biosynthesis of secondary metabolites (map01110)

Modules:
Podophyllotoxin biosynthesis, coniferyl alcohol => podophyllotoxin (M00902)

Enzymes:
(+)-lariciresinol reductase (EC 1.23.1.2)

Orthologs:
pinoresinol/lariciresinol reductase (PLR, K21568): Arabidopsis PRR1, PRR2

Comment:
possibly intermediate (quinone methide)

Cross-references:
RHEA: 34426
